Organism: Homo sapiens

Receptors in cell-cell communication lists:
SEMA4G (Semaphorin-4G): listed by Baccin 2019 (via LIANA), OmniPath ligrecextra; most lists have ligand and receptor the other way round
MET (Hepatocyte growth factor receptor): listed by NicheNet v1; predicted
MST1R (Macrophage-stimulating protein receptor): listed by NicheNet v1; predicted
NTRK1 (High affinity nerve growth factor receptor): listed by NicheNet v1; predicted
PTCH1 (Protein patched homolog 1): listed by NicheNet v1; predicted
PTPRK (Receptor-type tyrosine-protein phosphatase kappa): listed by NicheNet v1; predicted
PVRIG (Transmembrane protein PVRIG): listed by NicheNet v1; predicted
SEMA4C (Semaphorin-4C): listed by Baccin 2019 (via LIANA); most lists have ligand and receptor the other way round

Ligand: PLXNB2
Protein name: Plexin-B2